Organism: Bacillus subtilis 168
Source: SubtiWiki

Repressed targets (1):
- yetM (BSU_07230), FAD-dependent monooxygenase

Regulon: yetL regulon
transcription repressor (MarR family)
Locus: BSU_07220
